DMPK (DM1 protein kinase)
Homo sapiens, PhosphoSitePlus kinase-substrate dataset

Notation: residue and position, then seven residues on each side, with modifiable residues in lower case

Substrates (1):
- SRF (serum response factor): T159 DNkLRRYtTFsKRkT in SRF-TF (in vivo and in vitro)
